Protein: SCN8A (sodium voltage-gated channel alpha subunit 8)
Species: Homo sapiens
Database: PhosphoSitePlus regulatory sites
Protein type: Channel, sodium; Membrane protein, integral; Membrane protein, multi-pass
UniProt: Q9UQD0

Modified sites with a known effect (3):
- S561 phosphorylation: PFLSRHNsKSSIFSF | domain Na_trans_cytopl | function: activity, induced | process: neural plasticity | note: Regulates voltage-gated sodium channel Nav1.6 activity and neuronal excitability | PMID 32611770
- S641 phosphorylation: RRSVKRNsTVDCNGV | domain Na_trans_cytopl | function: activity, inhibited | process: neural plasticity | note: Regulates voltage-gated sodium channel Nav1.6 activity and neuronal excitability | PMID 32611770
- T642 phosphorylation: RSVKRNStVDCNGVV | domain Na_trans_cytopl | function: activity, induced; activity, inhibited | process: neural plasticity | note: Regulates voltage-gated sodium channel Nav1.6 activity and neuronal excitability | PMID 32611770; 35805192
